3-chlorocatechol degradation II (ortho)

Organisms with evidence: Cupriavidus pinatubonensis JMP134, Pseudomonas putida, Pseudomonas sp. P51, Pseudomonas knackmussii, Paraburkholderia phenoliruptrix, Sphingobium indicum, Corynebacterium glutamicum ATCC 13032, Rhizobium sp. MTP-10005, Rhodococcus jostii RHA1, Rhodococcus opacus, Sphingobium chlorophenolicum, Hydrogenophaga intermedia
Source: MetaCyc
The source copy stores no step order; order and directions below are inferred from shared metabolites.

Steps:
1. 3-chlorocatechol + oxygen => 2 H+ + 2-chloro-cis,cis-muconate (EC 1.13.11.M6; RXN-9860)
   enzyme: 3-chlorocatechol 1,2-dioxygenase [Ralstonia eutropha], encoded by tfdC (Reut_D6466); cofactors: Fe3+
   enzyme: 3-chlorocatechol 1,2-dioxygenase, gene not recorded
   enzyme: 3-chlorocatechol 1,2-dioxygenase [Pseudomonas putida], encoded by clcA (P11451); cofactors: Fe3+
   enzyme: 3-chlorocatechol 1,2-dioxygenase, encoded by clcA2 (Q8G9L3); cofactors: Fe3+
   enzyme: 3-chlorocatechol 1,2-dioxygenase [Pseudomonas sp. P51], encoded by tcbC (P27098)
2. 2-chloro-cis,cis-muconate + H+ <=> (+)-5-chloromuconolactone (EC 5.5.1.7; RXN-9867)
   enzyme: 2-chloro-cis,cis-muconate cycloisomerase [Ralstonia eutropha], encoded by tfdDI (Reut_D6465); cofactors: Mn2+
   enzyme: (+)-5-chloromuconolactonelyase (decyclizing), gene not recorded (protein chloromuconate cycloisomerase)
   enzyme: 2-chloro-cis,cis-muconate cycloisomerase [Pseudomonas sp. P51], encoded by tcbD (P27099)
   enzyme: (+)-5-chloromuconate cycloisomerase, gene not recorded (protein chloromuconate cycloisomerase subunit)
   enzyme: 2-chloro-cis,cis-muconate cycloisomerase [Pseudomonas knackmussii], encoded by clcB (Q706U0)
   enzyme: 2-chloromuconate cycloisomerase, encoded by clcB2 (Q8G9L1); cofactors: Mn2+
3. (+)-5-chloromuconolactone => cis-dienelactone + chloride + H+ (EC 5.5.1.-; RXN-10087)
   enzyme: 5-chloromuconolactone dehalogenase, encoded by clcF (Q8G9L0)
   enzyme: 5-chloro-muconolactone isomerase [Ralstonia eutropha], encoded by catC (Reut_A1690)
4. cis-dienelactone + H2O => 2-maleylacetate + H+ (EC 3.1.1.45; CARBOXYMETHYLENEBUTENOLIDASE-RXN)
   enzyme: cis-dienelactone hydrolase [Ralstonia eutropha], encoded by tfdEI (Reut_D6464)
   enzyme: cis-dienelactone hydrolase, gene not recorded
   enzyme: cis-dienelactone hydrolase [Pseudomonas sp. P51], encoded by tcbE (P27100)
   enzyme: cis-dienelactone hydrolase [Pseudomonas knackmussii], encoded by clcD (P0A115)
   enzyme: dienelactone hydrolase, encoded by clcD2 (Q8G9L2)
5. 2-maleylacetate + NAD(P)H + H+ => 3-oxoadipate + NAD(P)+ (EC 1.3.1.32; MALEYLACETATE-REDUCTASE-RXN)
   enzyme: maleylacetate reductase, encoded by pnpE (C1I208)
   enzyme: maleylacetate reductase [Burkholderia phenoliruptrix], encoded by tftE (Q45072)
   enzyme: 2-maleylacetate reductase [Ralstonia eutropha], encoded by tcpD (Q471H8)
   enzyme: maleylacetate reductase [Sphingobium japonicum], encoded by linF (SJA_C2-04820)
   enzyme: 2-maleylacetate reductase, encoded by clcE
   enzyme: maleylacetate reductase [Pseudomonas knackmussii], encoded by clcE (O30847)
   enzyme: maleylacetate reductase [Ralstonia eutropha], encoded by tfdFI (Reut_D6463)
   enzyme: maleylacetate reductase [Corynebacterium glutamicum], encoded by Cgl1159 (Q8NR93), Cgl3057 (Q8NL91)
   enzyme: maleylacetate reductase [Rhizobium sp. MTP-10005], encoded by graC (A1IIX4)
   enzyme: maleylacetate reductase [Rhodococcus jostii], encoded by tsdD (Q0SFL7)
   enzyme: maleylacetate reductase [Rhodococcus opacus], encoded by macA (O84992)
   enzyme: 2-maleylacetate reductase [Pseudomonas sp. P51], encoded by tcbF (P27101)
   enzyme: maleylacetate reductase [Sphingobium chlorophenolicum], encoded by pcpE (Q8KN40)
   enzyme: 2-maleylacetate reductase [Hydrogenophaga intermedia], encoded by MAR

Genes (28): tfdC, clcA, clcA2, tcbC, tfdDI, tcbD, clcB, clcB2, clcF, catC, tfdEI, tcbE, clcD, clcD2, pnpE, tftE, tcpD, linF, clcE, tfdFI, Cgl1159, graC, tsdD, macA, tcbF, pcpE, Cgl3057, MAR

Identifier: PWY-6193
Pathway class: 3-Chlorocatechol Degradation
Expected taxonomic range: Bacteria
Key reactions: 5-chloromuconolactone dehalogenase
